RHEA:47076: 17beta-hydroxyandrosta-1,4-dien-3-one + NADPH + H(+) = 17beta-hydroxy-5beta-androst-1-en-3-one + NADP(+)

Participants:
- 17beta-hydroxyandrosta-1,4-dien-3-one [boldenone]: CHEBI:34584; formula C19H26O2, charge 0; SMILES C[C@]12CC[C@H]3[C@@H](CCC4=CC(=O)C=C[C@@]43C)[C@@H]1CC[C@@H]2O
- NADPH [NADPH(4−)]: CHEBI:57783; formula C21H26N7O17P3, charge -4; SMILES NC(=O)C1=CN([C@@H]2O[C@H](COP(=O)([O-])OP(=O)([O-])OC[C@H]3O[C@@H](n4cnc5c(N)ncnc54)[C@H](OP(=O)([O-])[O-])[C@@H]3O)[C@@H](O)[C@H]2O)C=CC1
- H(+) [hydron]: CHEBI:15378; formula H, charge 1; SMILES [H+]
- 17beta-hydroxy-5beta-androst-1-en-3-one [17β-hydroxy-5β-androst-1-en-3-one]: CHEBI:87331; formula C19H28O2, charge 0; SMILES C[C@]12C=CC(=O)C[C@H]1CC[C@@H]1[C@@H]2CC[C@]2(C)[C@@H](O)CC[C@@H]12
- NADP(+) [NADP(3−)]: CHEBI:58349; formula C21H25N7O17P3, charge -3; SMILES NC(=O)c1ccc[n+]([C@@H]2O[C@H](COP(=O)([O-])OP(=O)([O-])OC[C@H]3O[C@@H](n4cnc5c(N)ncnc54)[C@H](OP(=O)([O-])[O-])[C@@H]3O)[C@@H](O)[C@H]2O)c1
Reaction SMILES (left to right): [H][C@@]12CCC3=CC(=O)C=C[C@]3(C)[C@@]1([H])CC[C@]1(C)[C@@H](O)CC[C@@]21[H].NC(=O)C1=CN([C@@H]2O[C@H](COP(=O)([O-])OP(=O)([O-])OC[C@H]3O[C@@H](N4C=NC5=C4N=CN=C5N)[C@H](OP(=O)([O-])[O-])[C@@H]3O)[C@@H](O)[C@H]2O)C=CC1.[H+]>>[H][C@]12CC[C@@]3([H])[C@]4([H])CC[C@H](O)[C@@]4(C)CC[C@]3([H])[C@@]1(C)C=CC(=O)C2.NC(=O)C1=CC=C[N+]([C@@H]2O[C@H](COP(=O)([O-])OP(=O)([O-])OC[C@H]3O[C@@H](N4C=NC5=C4N=CN=C5N)[C@H](OP(=O)([O-])[O-])[C@@H]3O)[C@@H](O)[C@H]2O)=C1
Status: approved, chemically balanced.

Enzymes curated in Swiss-Prot (4 proteins, 4 organisms):
- Homo sapiens (Human): AKR1D1, Aldo-keto reductase family 1 member D1 (P51857; physiological direction left-to-right; experimental; PMID:21255593)
- Mus musculus (Mouse): Akr1d1, Aldo-keto reductase family 1 member D1 (Q8VCX1; physiological direction left-to-right; by similarity)
- Oryctolagus cuniculus (Rabbit): AKR1D1, Aldo-keto reductase family 1 member D1 (Q9TV64; physiological direction left-to-right; by similarity)
- Rattus norvegicus (Rat): Akr1d1, Aldo-keto reductase family 1 member D1 (P31210; physiological direction left-to-right; by similarity)

Literature: PMID:21255593
